MNXR174203: dolichylpyrophosphate:polyphosphate phosphotransferase

Reaction: C80 dolichol diphosphate = C80 dolichol phosphate
Not balanced or not checked.
Compounds:
- C80 dolichol diphosphate (MNXM726933; metacycM:CPD-17851), C80H131O7P2, charge -3, SMILES CC(C)=CCC/C(C)=C/CC/C(C)=C/CC/C(C)=C\CC/C(C)=C\CC/C(C)=C\CC/C(C)=C\CC/C(C)=C\CC/C(C)=C\CC/C(C)=C\CC/C(C)=C\CC/C(C)=C\CC/C(C)=C\CC/C(C)=C\CC/C(C)=C\CCC(C)CCOP(=O)([O-])OP(=O)([O-])[O-]
- C80 dolichol phosphate (MNXM731232; metacycM:CPD-17833), C80H131O4P, charge -2, SMILES CC(C)=CCC/C(C)=C/CC/C(C)=C/CC/C(C)=C\CC/C(C)=C\CC/C(C)=C\CC/C(C)=C\CC/C(C)=C\CC/C(C)=C\CC/C(C)=C\CC/C(C)=C\CC/C(C)=C\CC/C(C)=C\CC/C(C)=C\CC/C(C)=C\CCC(C)CCOP(=O)([O-])[O-]
EC numbers: 2.7.4.20 (dolichyl-diphosphate--polyphosphate phosphotransferase)

The same reaction in each source database:
- ModelSEED rxn17702 (dolichylpyrophosphate:polyphosphate phosphotransferase; 2.7.4.20-RXN.c; dolichyl-diphosphate-polyphosphate phosphotransferase; dolichyl-diphosphate:polyphosphate phosphotransferase): Dolichyl diphosphate = DOLICHOLP
